acrylonitrile degradation I (MetaCyc pathway; reactions matched in BKMS-react)

- asparaginase (EC 3.5.1.1) [Homo sapiens ASRGL1, ASPG; Mus musculus Asrgl1, Aspg; Saccharomyces cerevisiae S288C ASP3-1, ASP3-2, ASP3-3, ASP3-4, ASP1; Escherichia coli K-12 ansA, ansB; Bacillus subtilis subsp. subtilis str. 168 ansA, ansZ]; amidase (EC 3.5.1.4) [Saccharomyces cerevisiae S288C AMD2; Arabidopsis thaliana AMI1, At4g34880]; formamidase (EC 3.5.1.49); nitrilase (EC 3.5.5.1) [Arabidopsis thaliana NIT1, NIT2, NIT3, NIT4]: acrylamide + H2O = acrylic acid + NH3
   note: natural substrates
   ids: KEGG R05551; MetaCyc R311-RXN; SABIO-RK 5156; BRENDA BS140520
- cyanide hydratase (EC 4.2.1.66); nitrile hydratase (EC 4.2.1.84): acrylonitrile + H2O = 2-propenoic acid amide
   note: natural substrates
   ids: KEGG R05379; MetaCyc R310-RXN; BRENDA BS363331
Gene names in square brackets are Swiss-Prot proteins with that EC number.